EC 5.4.99.64: 2-hydroxyisobutanoyl-CoA mutase (BRENDA) (part 1 of 2)
Reaction: 2-hydroxy-2-methylpropanoyl-CoA = (S)-3-hydroxybutanoyl-CoA
Class: Isomerases > Intramolecular transferases > Transferring other groups
Synonyms: 2-hydroxyisobutyryl-CoA mutase, Btus_0469, Btus_0470, HCM, HcmA, hcmAB, HcmB, RcmA, RcmB
BRENDA pathways: CO2 fixation in Crenarchaeota; methylaspartate cycle; propionate fermentation
KEGG pathways: Glyoxylate and dicarboxylate metabolism; Microbial metabolism in diverse environments; Propanoate metabolism; Valine, leucine and isoleucine degradation
MetaCyc pathways: (S)-lactate fermentation to propanoate, acetate and hydrogen; 2-methylpropene degradation; 3-hydroxypropanoate cycle; 3-hydroxypropanoate/4-hydroxybutanate cycle; anaerobic energy metabolism (invertebrates, mitochondrial); conversion of succinate to propanoate; crotonyl-CoA/ethylmalonyl-CoA/hydroxybutyryl-CoA cycle (engineered); methyl tert-butyl ether degradation; methylaspartate cycle; propanoyl CoA degradation I; pyruvate fermentation to propanoate I

Protein:
- Btus_0469 (D5WTR7), Btus_0470 (D5WTR8) (D5WTR7 i.e. subunit RcmA, D5WTR8 i.e. subunit RcmB); Kyrpidia tusciae DSM 2912 [Weichler 2015]
- hcmA (I3VE77), hcmB (I3VE74) (I3VE77 i.e. large subunit HcmA, I3VE74 i.e. small subunit HcmB); Aquincola tertiaricarbonis, Aquincola tertiaricarbonis L108 [Przybylski 2013]
- hcmA (I3VE77), hcmB (I3VE74) (I3VE77: large subunit hcmA, I3VE74: small subunit hcmB); Aquincola tertiaricarbonis, Aquincola tertiaricarbonis L108 [Yaneva 2012]
- hcmA (I3VE77), hcmB (I3VE74) (hcmA (I3VE77), hcmB (I3VE74): I3VE77: large subunit hcmA, I3VE74: small subunit hcmB; hcmA (I3VE77), hcmB (I3VE74): I3VE77, i.e. large subunit HcmA, I3VE74, i.e. small subunit HcmB, respectively); Aquincola tertiaricarbonis [Kurteva-Yaneva 2015]

Natural substrates and products:
- 2-hydroxy-2-methylpropanoyl-CoA <=> (S)-3-hydroxybutanoyl-CoA (the enzym plays a central role in the degradation of assorted substrates containing a tert-butyl moiety); Aquincola tertiaricarbonis, Aquincola tertiaricarbonis L108 [Yaneva 2012]

Substrates and products:
- (R)-3-hydroxybuytryl-CoA is converted 3.1 times faster than the (S)-enantiomer; Kyrpidia tusciae DSM 2912 [Weichler 2015]
- the enzyme does not show detectable conversion of methylmalonyl-CoA and succinyl-CoA; Aquincola tertiaricarbonis, Aquincola tertiaricarbonis L108 [Yaneva 2012]
- (R)-3-hydroxybutanoyl-CoA <=> 2-hydroxy-2-methylpropanoyl-CoA (2-hydroxy-2-methylpropanoyl i.e. 2-hydroxyisobutanoyl-CoA. 2-Hydroxyisobutanoyl-CoA is predominantly converted to (S)-3-hydroxybutanoyl-CoA, and only minor amounts of about 20% of the (R)-enantiomer are obtained); Aquincola tertiaricarbonis, Aquincola tertiaricarbonis L108 [Yaneva 2012]
- (R)-3-hydroxybutanoyl-CoA <=> 2-hydroxy-2-methylpropanoyl-CoA (poor substrate); Aquincola tertiaricarbonis [Kurteva-Yaneva 2015]
- (R)-3-hydroxybutanoyl-CoA <=> 2-hydroxy-2-methylpropanoyl-CoA (very low activity with wild-type enzyme. Mutations D117V or D117A in the large subunit HcmA result in significantly increased activity toward (R)-3-hydroxybutyryl-CoA); Aquincola tertiaricarbonis [Kurteva-Yaneva 2015]
- (R)-3-hydroxybutanoyl-CoA <=> 2-hydroxybutanoyl-CoA (catalytic efficiency for the (R)-enantiomer is about 11 times higher than for the (S)-enantiomer); Kyrpidia tusciae DSM 2912 [Weichler 2015]
- (S)-3-hydroxybutanoyl-CoA <=> 2-hydroxy-2-methylpropanoyl-CoA; Aquincola tertiaricarbonis, Aquincola tertiaricarbonis L108 [Yaneva 2012, Kurteva-Yaneva 2015]
- (S)-3-hydroxybutanoyl-CoA <=> 2-hydroxy-2-methylpropanoyl-CoA (favorite substrate); Aquincola tertiaricarbonis [Kurteva-Yaneva 2015]
- (S)-3-hydroxybutanoyl-CoA <=> 2-hydroxybutanoyl-CoA (catalytic efficiency for the (R)-enantiomer is about 11 times higher than for the (S)-enantiomer); Kyrpidia tusciae DSM 2912 [Weichler 2015]
- 2,2-dimethylpropanoyl-CoA <=> ? (wild-type enzyme as well as I90V (HcmA) and I90A (HcmA) mutant enzymes can also isomerize pivaloyl-CoA and isovaleryl-CoA, albeit at more than 10times lower rates than the favorite substrate (S)-3-hydroxybutyryl-CoA); Aquincola tertiaricarbonis [Kurteva-Yaneva 2015]
- 2-hydroxy-2-methylpropanoyl-CoA <=> (S)-3-hydroxybutanoyl-CoA; Aquincola tertiaricarbonis [Kurteva-Yaneva 2015]
- 2-hydroxy-2-methylpropanoyl-CoA <=> (S)-3-hydroxybutanoyl-CoA (2-hydroxy-2-methylpropanoyl i.e. 2-hydroxyisobutanoyl-CoA. 2-Hydroxyisobutanoyl-CoA is predominantly converted to (S)-3-hydroxybutanoyl-CoA, and only minor amounts of about 20% of the (R)-enantiomer are obtained, indicating stereospecific catalysis. The enzyme uses radical chemistry to rearrange the positions of both a methyl group and a hydroxyl group. Compared with Vmax obtained with 2-hydroxyisobutanoyl-CoA, rates with (S)-3-hydroxybutanoyl-CoA are nearly four times higher); Aquincola tertiaricarbonis, Aquincola tertiaricarbonis L108 [Yaneva 2012]
- 2-hydroxyisobutanoyl-CoA <=> (S)-3-hydroxyisobutanoyl-CoA + (R)-3-hydroxyisobutanoyl-CoA; Kyrpidia tusciae DSM 2912 [Weichler 2015]
- butanoyl-CoA <=> isobutanoyl-CoA (low rearrangement activity, corresponding to approximately 2% of the (S)-3-hydroxybutanoyl-CoA conversion rate); Aquincola tertiaricarbonis [Yaneva 2012]
- isobutanoyl-CoA <=> butanoyl-CoA; Aquincola tertiaricarbonis [Kurteva-Yaneva 2015]
- isobutanoyl-CoA <=> butanoyl-CoA (low rearrangement activity, corresponding to approximately 0.5% of the (S)-3-hydroxybutanoyl-CoA conversion rate); Aquincola tertiaricarbonis [Yaneva 2012]
- isovaleryl-CoA -> ? (wild-type enzyme as well as I90V (HcmA) and I90A (HcmA) mutant enzymes can also isomerize pivalyl- and isovaleryl-CoA, albeit at more than 10times lower rates than the favorite substrate (S)-3-hydroxybutyryl-CoA); Aquincola tertiaricarbonis [Kurteva-Yaneva 2015]
- isovaleryl-CoA <=> pentanoyl-CoA (at 10 times lower rate than substrate (S)-3-hydroxybutanoyl-CoA); Aquincola tertiaricarbonis [Kurteva-Yaneva 2015]
- methylmalonyl-CoA <=> succinyl-CoA; Aquincola tertiaricarbonis [Kurteva-Yaneva 2015]
- pivaloyl-CoA <=> ? (at 10 times lower rate than substrate (S)-3-hydroxybutanoyl-CoA); Aquincola tertiaricarbonis [Kurteva-Yaneva 2015]

Cofactors:
- Cobalamin (the smaller one of the two subunits (hcmB) contains a cobalamin cofactor); Aquincola tertiaricarbonis [Yaneva 2012]

KM:
- 0.0075 mM for (R)-3-hydroxybutanoyl-CoA (pH 6.6, 30°C, mutant enzyme D117A (mutation in subunit HcmA)); Aquincola tertiaricarbonis [Kurteva-Yaneva 2015]
- 0.008 mM for (R)-3-hydroxybutanoyl-CoA (mutant D117A, pH 6.6, 30°C); Aquincola tertiaricarbonis [Kurteva-Yaneva 2015]
- 0.0146 mM for (S)-3-hydroxybutanoyl-CoA (pH 6.6, 30°C, mutant enzyme D117A (mutation in subunit HcmA)); Aquincola tertiaricarbonis [Kurteva-Yaneva 2015]
- 0.015 mM for (S)-3-hydroxybutanoyl-CoA (mutant D117A, pH 6.6, 30°C); Aquincola tertiaricarbonis [Kurteva-Yaneva 2015]
- 0.042 mM for 2-hydroxy-2-methylpropanoyl-CoA (mutant D117A, pH 6.6, 30°C); Aquincola tertiaricarbonis [Kurteva-Yaneva 2015]
- 0.042 mM for 2-hydroxy-2-methylpropanoyl-CoA (pH 6.6, 30°C, mutant enzyme D117A (mutation in subunit HcmA)); Aquincola tertiaricarbonis [Kurteva-Yaneva 2015]
- 0.0435 mM for 2,2-dimethylpropanoyl-CoA (pH 6.6, 30°C, mutant enzyme D117V (mutation in subunit HcmA)); Aquincola tertiaricarbonis [Kurteva-Yaneva 2015]
- 0.061 mM for 2-hydroxy-2-methylpropanoyl-CoA (mutant D117V, pH 6.6, 30°C); Aquincola tertiaricarbonis [Kurteva-Yaneva 2015]
- 0.0614 mM for 2-hydroxy-2-methylpropanoyl-CoA (pH 6.6, 30°C, mutant enzyme D117V (mutation in subunit HcmA)); Aquincola tertiaricarbonis [Kurteva-Yaneva 2015]
- 0.067 mM for (R)-3-hydroxybutanoyl-CoA (mutant D117V, pH 6.6, 30°C); Aquincola tertiaricarbonis [Kurteva-Yaneva 2015]
- 0.067 mM for (R)-3-hydroxybutanoyl-CoA (pH 6.6, 30°C, mutant enzyme D117V (mutation in subunit HcmA)); Aquincola tertiaricarbonis [Kurteva-Yaneva 2015]
- 0.087 mM for (R)-3-hydroxybutanoyl-CoA (pH 7.8, 55°C); Kyrpidia tusciae DSM 2912 [Weichler 2015]
- 0.09 mM for 2-hydroxyisobutanoyl-CoA (pH 7.8, 55°C); Kyrpidia tusciae DSM 2912 [Weichler 2015]
- 0.104 mM for 2-hydroxy-2-methylpropanoyl-CoA (pH 6.6, 30°C, wild-type enzyme); Aquincola tertiaricarbonis [Yaneva 2012, Kurteva-Yaneva 2015]
- 0.104 mM for 2-hydroxy-2-methylpropanoyl-CoA (wild-type, pH 6.6, 30°C); Aquincola tertiaricarbonis [Kurteva-Yaneva 2015]
- 0.117 mM for (S)-3-hydroxybutanoyl-CoA (mutant D117V, pH 6.6, 30°C); Aquincola tertiaricarbonis [Kurteva-Yaneva 2015]
- 0.117 mM for (S)-3-hydroxybutanoyl-CoA (pH 6.6, 30°C, mutant enzyme D117V (mutation in subunit HcmA)); Aquincola tertiaricarbonis [Kurteva-Yaneva 2015]
- 0.128 mM for (S)-3-hydroxybutanoyl-CoA (pH 6.6, 30°C, wild-type enzyme); Aquincola tertiaricarbonis [Yaneva 2012, Kurteva-Yaneva 2015]
- 0.128 mM for (S)-3-hydroxybutanoyl-CoA (wild-type, pH 6.6, 30°C); Aquincola tertiaricarbonis [Kurteva-Yaneva 2015]
- 0.147 mM for isovaleryl-CoA (pH 6.6, 30°C, mutant enzyme I90A (mutation in subunit HcmA)); Aquincola tertiaricarbonis [Kurteva-Yaneva 2015]
- 0.235 mM for 2,2-dimethylpropanoyl-CoA (pH 6.6, 30°C, mutant enzyme I90A (mutation in subunit HcmA)); Aquincola tertiaricarbonis [Kurteva-Yaneva 2015]
- 0.288 mM for isovaleryl-CoA (pH 6.6, 30°C, wild-type enzyme); Aquincola tertiaricarbonis [Kurteva-Yaneva 2015]
- 0.298 mM for (R)-3-hydroxybutanoyl-CoA (mutant I90A, pH 6.6, 30°C); Aquincola tertiaricarbonis [Kurteva-Yaneva 2015]
- 0.298 mM for (R)-3-hydroxybutanoyl-CoA (pH 6.6, 30°C, mutant enzyme I90A (mutation in subunit HcmA)); Aquincola tertiaricarbonis [Kurteva-Yaneva 2015]
- 0.304 mM for 2-hydroxy-2-methylpropanoyl-CoA (mutant I90A, pH 6.6, 30°C); Aquincola tertiaricarbonis [Kurteva-Yaneva 2015]
- 0.304 mM for 2-hydroxy-2-methylpropanoyl-CoA (pH 6.6, 30°C, mutant enzyme I90A (mutation in subunit HcmA)); Aquincola tertiaricarbonis [Kurteva-Yaneva 2015]
- 0.313 mM for (S)-3-hydroxybutanoyl-CoA (pH 7.8, 55°C); Kyrpidia tusciae DSM 2912 [Weichler 2015]
- 0.329 mM for isovaleryl-CoA (pH 6.6, 30°C, mutant enzyme I90V (mutation in subunit HcmA)); Aquincola tertiaricarbonis [Kurteva-Yaneva 2015]
- 0.374 mM for 2,2-dimethylpropanoyl-CoA (pH 6.6, 30°C, wild-type enzyme); Aquincola tertiaricarbonis [Kurteva-Yaneva 2015]
- 0.433 mM for (S)-3-hydroxybutanoyl-CoA (mutant I90A, pH 6.6, 30°C); Aquincola tertiaricarbonis [Kurteva-Yaneva 2015]
- 0.433 mM for (S)-3-hydroxybutanoyl-CoA (pH 6.6, 30°C, mutant enzyme, I90A (mutation in subunit HcmA)); Aquincola tertiaricarbonis [Kurteva-Yaneva 2015]
- 0.517 mM for 2-hydroxy-2-methylpropanoyl-CoA (mutant I90L, pH 6.6, 30°C); Aquincola tertiaricarbonis [Kurteva-Yaneva 2015]
- 0.517 mM for 2-hydroxy-2-methylpropanoyl-CoA (pH 6.6, 30°C, mutant enzyme I90L (mutation in subunit HcmA)); Aquincola tertiaricarbonis [Kurteva-Yaneva 2015]
- 0.55 mM for isobutanoyl-CoA (pH 6.6, 30°C, wild-type enzyme); Aquincola tertiaricarbonis [Yaneva 2012]
- 0.663 mM for (S)-3-hydroxybutanoyl-CoA (mutant I90L, pH 6.6, 30°C); Aquincola tertiaricarbonis [Kurteva-Yaneva 2015]
- 0.663 mM for (S)-3-hydroxybutanoyl-CoA (pH 6.6, 30°C, mutant enzyme I90L (mutation in subunit HcmA)); Aquincola tertiaricarbonis [Kurteva-Yaneva 2015]
- 0.977 mM for 2,2-dimethylpropanoyl-CoA (pH 6.6, 30°C, mutant enzyme I90V (mutation in subunit HcmA)); Aquincola tertiaricarbonis [Kurteva-Yaneva 2015]
- 1.66 mM for (R)-3-hydroxybutanoyl-CoA (pH 6.6, 30°C, wild-type enzyme); Aquincola tertiaricarbonis [Yaneva 2012, Kurteva-Yaneva 2015]
- 1.66 mM for (R)-3-hydroxybutanoyl-CoA (wild-type, pH 6.6, 30°C); Aquincola tertiaricarbonis [Kurteva-Yaneva 2015]
- 1.76 mM for (S)-3-hydroxybutanoyl-CoA (mutant I90V, pH 6.6, 30°C); Aquincola tertiaricarbonis [Kurteva-Yaneva 2015]
- 1.76 mM for (S)-3-hydroxybutanoyl-CoA (pH 6.6, 30°C, mutant enzyme I90V); Aquincola tertiaricarbonis [Yaneva 2012]
- 1.76 mM for (S)-3-hydroxybutanoyl-CoA (pH 6.6, 30°C, mutant enzyme I90V (mutation in subunit HcmA)); Aquincola tertiaricarbonis [Kurteva-Yaneva 2015]
- 1.84 mM for 2-hydroxy-2-methylpropanoyl-CoA (mutant I90V, pH 6.6, 30°C); Aquincola tertiaricarbonis [Kurteva-Yaneva 2015]
- 1.84 mM for 2-hydroxy-2-methylpropanoyl-CoA (pH 6.6, 30°C, mutant enzyme I90V); Aquincola tertiaricarbonis [Yaneva 2012]
- 1.84 mM for 2-hydroxy-2-methylpropanoyl-CoA (pH 6.6, 30°C, mutant enzyme I90V (mutation in subunit HcmA)); Aquincola tertiaricarbonis [Kurteva-Yaneva 2015]
- 3.34 mM for butanoyl-CoA (pH 6.6, 30°C, wild-type enzyme); Aquincola tertiaricarbonis [Yaneva 2012]

kcat:
- 0.001 s-1 for isobutanoyl-CoA (pH 6.6, 30°C, wild-type enzyme); Aquincola tertiaricarbonis [Yaneva 2012]
- 0.002 s-1 for (S)-3-hydroxybutanoyl-CoA (mutant I90A, pH 6.6, 30°C); Aquincola tertiaricarbonis [Kurteva-Yaneva 2015]
- 0.002 s-1 for (S)-3-hydroxybutanoyl-CoA (pH 6.6, 30°C, mutant enzyme I90A (mutation in subunit HcmA)); Aquincola tertiaricarbonis [Kurteva-Yaneva 2015]
- 0.003 s-1 for (R)-3-hydroxybutanoyl-CoA (wild-type, pH 6.6, 30°C); Aquincola tertiaricarbonis [Kurteva-Yaneva 2015]
- 0.003 s-1 for (S)-3-hydroxybutanoyl-CoA (mutant I90L, pH 6.6, 30°C); Aquincola tertiaricarbonis [Kurteva-Yaneva 2015]
- 0.0033 s-1 for (R)-3-hydroxybutanoyl-CoA (pH 6.6, 30°C, wild-type enzyme); Aquincola tertiaricarbonis [Yaneva 2012, Kurteva-Yaneva 2015]
- 0.0033 s-1 for butanoyl-CoA (pH 6.6, 30°C, wild-type enzyme); Aquincola tertiaricarbonis [Yaneva 2012]
- 0.0035 s-1 for (R)-3-hydroxybutanoyl-CoA (pH 6.6, 30°C, mutant enzyme I90A (mutation in subunit HcmA)); Aquincola tertiaricarbonis [Kurteva-Yaneva 2015]
- 0.0035 s-1 for (S)-3-hydroxybutanoyl-CoA (pH 6.6, 30°C, mutant enzyme I90L (mutation in subunit HcmA)); Aquincola tertiaricarbonis [Kurteva-Yaneva 2015]
- 0.004 s-1 for (R)-3-hydroxybutanoyl-CoA (mutant I90A, pH 6.6, 30°C); Aquincola tertiaricarbonis [Kurteva-Yaneva 2015]
- 0.0067 s-1 for 2-hydroxy-2-methylpropanoyl-CoA (pH 6.6, 30°C, mutant enzyme I90L (mutation in subunit HcmA)); Aquincola tertiaricarbonis [Kurteva-Yaneva 2015]
- 0.007 s-1 for 2-hydroxy-2-methylpropanoyl-CoA (mutant I90L, pH 6.6, 30°C); Aquincola tertiaricarbonis [Kurteva-Yaneva 2015]
- 0.009 s-1 for isovaleryl-CoA (pH 6.6, 30°C, mutant enzyme I90A (mutation in subunit HcmA)); Aquincola tertiaricarbonis [Kurteva-Yaneva 2015]
- 0.0093 s-1 for isovaleryl-CoA (pH 6.6, 30°C, mutant enzyme I90V (mutation in subunit HcmA)); Aquincola tertiaricarbonis [Kurteva-Yaneva 2015]
- 0.011 s-1 for isovaleryl-CoA (pH 6.6, 30°C, wild-type enzyme); Aquincola tertiaricarbonis [Kurteva-Yaneva 2015]
- 0.013 s-1 for 2,2-dimethylpropanoyl-CoA (pH 6.6, 30°C, mutant enzyme I90A (mutation in subunit HcmA)); Aquincola tertiaricarbonis [Kurteva-Yaneva 2015]
- 0.016 s-1 for 2,2-dimethylpropanoyl-CoA (pH 6.6, 30°C, wild-type enzyme); Aquincola tertiaricarbonis [Kurteva-Yaneva 2015]
- 0.017 s-1 for 2,2-dimethylpropanoyl-CoA (pH 6.6, 30°C, mutant enzyme I90V (mutation in subunit HcmA)); Aquincola tertiaricarbonis [Kurteva-Yaneva 2015]
- 0.02 s-1 for 2-hydroxy-2-methylpropanoyl-CoA (mutant I90V, pH 6.6, 30°C); Aquincola tertiaricarbonis [Kurteva-Yaneva 2015]
- 0.02 s-1 for 2-hydroxy-2-methylpropanoyl-CoA (pH 6.6, 30°C, mutant enzyme I90V); Aquincola tertiaricarbonis [Yaneva 2012]
- 0.02 s-1 for 2-hydroxy-2-methylpropanoyl-CoA (pH 6.6, 30°C, mutant enzyme I90V (mutation in subunit HcmA)); Aquincola tertiaricarbonis [Kurteva-Yaneva 2015]
- 0.0245 s-1 for 2-hydroxy-2-methylpropanoyl-CoA (pH 6.6, 30°C, mutant enzyme I90A (mutation in subunit HcmA)); Aquincola tertiaricarbonis [Kurteva-Yaneva 2015]
- 0.025 s-1 for 2-hydroxy-2-methylpropanoyl-CoA (mutant I90A, pH 6.6, 30°C); Aquincola tertiaricarbonis [Kurteva-Yaneva 2015]
- 0.0255 s-1 for (S)-3-hydroxybutanoyl-CoA (pH 6.6, 30°C, mutant enzyme D117A (mutation in subunit HcmA)); Aquincola tertiaricarbonis [Kurteva-Yaneva 2015]
- 0.026 s-1 for (S)-3-hydroxybutanoyl-CoA (mutant D117A, pH 6.6, 30°C); Aquincola tertiaricarbonis [Kurteva-Yaneva 2015]
- 0.027 s-1 for (R)-3-hydroxybutanoyl-CoA (mutant D117A, pH 6.6, 30°C); Aquincola tertiaricarbonis [Kurteva-Yaneva 2015]
- 0.027 s-1 for (R)-3-hydroxybutanoyl-CoA (pH 6.6, 30°C, mutant enzyme D117A (mutation in subunit HcmA)); Aquincola tertiaricarbonis [Kurteva-Yaneva 2015]
- 0.033 s-1 for (S)-3-hydroxybutanoyl-CoA (mutant I90V, pH 6.6, 30°C); Aquincola tertiaricarbonis [Kurteva-Yaneva 2015]
- 0.033 s-1 for (S)-3-hydroxybutanoyl-CoA (pH 6.6, 30°C, mutant enzyme I90V); Aquincola tertiaricarbonis [Yaneva 2012]
- 0.033 s-1 for (S)-3-hydroxybutanoyl-CoA (pH 6.6, 30°C, mutant enzyme I90V (mutation in subunit HcmA)); Aquincola tertiaricarbonis [Kurteva-Yaneva 2015]
- 0.044 s-1 for 2-hydroxy-2-methylpropanoyl-CoA (mutant D117A, pH 6.6, 30°C); Aquincola tertiaricarbonis [Kurteva-Yaneva 2015]
- 0.044 s-1 for 2-hydroxy-2-methylpropanoyl-CoA (pH 6.6, 30°C, mutant enzyme D117A (mutation in subunit HcmA)); Aquincola tertiaricarbonis [Kurteva-Yaneva 2015]
- 0.045 s-1 for 2-hydroxy-2-methylpropanoyl-CoA (mutant D117V, pH 6.6, 30°C); Aquincola tertiaricarbonis [Kurteva-Yaneva 2015]
- 0.045 s-1 for 2-hydroxy-2-methylpropanoyl-CoA (pH 6.6, 30°C, mutant enzyme D117V (mutation in subunit HcmA)); Aquincola tertiaricarbonis [Kurteva-Yaneva 2015]
- 0.05 s-1 for 2-hydroxy-2-methylpropanoyl-CoA (pH 6.6, 30°C, wild-type enzyme); Aquincola tertiaricarbonis [Yaneva 2012, Kurteva-Yaneva 2015]
- 0.05 s-1 for 2-hydroxy-2-methylpropanoyl-CoA (wild-type, pH 6.6, 30°C); Aquincola tertiaricarbonis [Kurteva-Yaneva 2015]
- 0.062 s-1 for (S)-3-hydroxybutanoyl-CoA (mutant D117V, pH 6.6, 30°C); Aquincola tertiaricarbonis [Kurteva-Yaneva 2015]
- 0.062 s-1 for (S)-3-hydroxybutanoyl-CoA (pH 6.6, 30°C, mutant enzyme D117V (mutation in subunit HcmA)); Aquincola tertiaricarbonis [Kurteva-Yaneva 2015]
- 0.14 s-1 for 2,2-dimethylpropanoyl-CoA (pH 6.6, 30°C, mutant enzyme D117V (mutation in subunit HcmA)); Aquincola tertiaricarbonis [Kurteva-Yaneva 2015]
- 0.17 s-1 for (R)-3-hydroxybutanoyl-CoA (pH 6.6, 30°C, mutant enzyme D117V (mutation in subunit HcmA)); Aquincola tertiaricarbonis [Kurteva-Yaneva 2015]
- 0.173 s-1 for (R)-3-hydroxybutanoyl-CoA (mutant D117V, pH 6.6, 30°C); Aquincola tertiaricarbonis [Kurteva-Yaneva 2015]
- 0.2 s-1 for (S)-3-hydroxybutanoyl-CoA (pH 6.6, 30°C, wild-type enzyme); Aquincola tertiaricarbonis [Yaneva 2012, Kurteva-Yaneva 2015]
- 0.2 s-1 for (S)-3-hydroxybutanoyl-CoA (wild-type, pH 6.6, 30°C); Aquincola tertiaricarbonis [Kurteva-Yaneva 2015]
- 1.6 s-1 for (S)-3-hydroxybutanoyl-CoA (pH 7.8, 55°C); Kyrpidia tusciae DSM 2912 [Weichler 2015]
- 3.7 s-1 for 2-hydroxyisobutanoyl-CoA (pH 7.8, 55°C); Kyrpidia tusciae DSM 2912 [Weichler 2015]
- 4.9 s-1 for (R)-3-hydroxybutanoyl-CoA (pH 7.8, 55°C); Kyrpidia tusciae DSM 2912 [Weichler 2015]

kcat/KM:
- 0.0018 mM-1 s-1 for isobutanoyl-CoA (pH 6.6, 30°C, wild-type enzyme); Aquincola tertiaricarbonis [Yaneva 2012]
- 0.00199 mM-1 s-1 for (R)-3-hydroxybutanoyl-CoA (pH 6.6, 30°C, wild-type enzyme); Aquincola tertiaricarbonis [Yaneva 2012]
- 0.002 mM-1 s-1 for (R)-3-hydroxybutanoyl-CoA (pH 6.6, 30°C, wild-type enzyme); Aquincola tertiaricarbonis [Kurteva-Yaneva 2015]
- 0.002 mM-1 s-1 for (R)-3-hydroxybutanoyl-CoA (wild-type, pH 6.6, 30°C); Aquincola tertiaricarbonis [Kurteva-Yaneva 2015]
- 0.0047 mM-1 s-1 for (S)-3-hydroxybutanoyl-CoA (pH 6.6, 30°C, mutant enzyme, I90A (mutation in subunit HcmA)); Aquincola tertiaricarbonis [Kurteva-Yaneva 2015]
- 0.005 mM-1 s-1 for (S)-3-hydroxybutanoyl-CoA (mutant I90A, pH 6.6, 30°C); Aquincola tertiaricarbonis [Kurteva-Yaneva 2015]
- 0.005 mM-1 s-1 for (S)-3-hydroxybutanoyl-CoA (mutant I90L, pH 6.6, 30°C); Aquincola tertiaricarbonis [Kurteva-Yaneva 2015]
- 0.0052 mM-1 s-1 for (S)-3-hydroxybutanoyl-CoA (pH 6.6, 30°C, mutant enzyme I90L (mutation in subunit HcmA)); Aquincola tertiaricarbonis [Kurteva-Yaneva 2015]
- 0.0099 mM-1 s-1 for butanoyl-CoA (pH 6.6, 30°C, wild-type enzyme); Aquincola tertiaricarbonis [Yaneva 2012]
- 0.011 mM-1 s-1 for 2-hydroxy-2-methylpropanoyl-CoA (pH 6.6, 30°C, mutant enzyme I90V); Aquincola tertiaricarbonis [Yaneva 2012]
- 0.012 mM-1 s-1 for (R)-3-hydroxybutanoyl-CoA (mutant I90A, pH 6.6, 30°C); Aquincola tertiaricarbonis [Kurteva-Yaneva 2015]
- 0.012 mM-1 s-1 for (R)-3-hydroxybutanoyl-CoA (pH 6.6, 30°C, mutant enzyme I90A (mutation in subunit HcmA)); Aquincola tertiaricarbonis [Kurteva-Yaneva 2015]
- 0.012 mM-1 s-1 for 2-hydroxy-2-methylpropanoyl-CoA (mutant I90V, pH 6.6, 30°C); Aquincola tertiaricarbonis [Kurteva-Yaneva 2015]
- 0.012 mM-1 s-1 for 2-hydroxy-2-methylpropanoyl-CoA (pH 6.6, 30°C, mutant enzyme I90V (mutation in subunit HcmA)); Aquincola tertiaricarbonis [Kurteva-Yaneva 2015]
- 0.013 mM-1 s-1 for 2-hydroxy-2-methylpropanoyl-CoA (mutant I90L, pH 6.6, 30°C); Aquincola tertiaricarbonis [Kurteva-Yaneva 2015]
- 0.013 mM-1 s-1 for 2-hydroxy-2-methylpropanoyl-CoA (pH 6.6, 30°C, mutant enzyme I90L (mutation in subunit HcmA)); Aquincola tertiaricarbonis [Kurteva-Yaneva 2015]
- 0.017 mM-1 s-1 for 2,2-dimethylpropanoyl-CoA (pH 6.6, 30°C, mutant enzyme I90V (mutation in subunit HcmA)); Aquincola tertiaricarbonis [Kurteva-Yaneva 2015]
- 0.018 mM-1 s-1 for (S)-3-hydroxybutanoyl-CoA (mutant I90V, pH 6.6, 30°C); Aquincola tertiaricarbonis [Kurteva-Yaneva 2015]
- 0.018 mM-1 s-1 for (S)-3-hydroxybutanoyl-CoA (pH 6.6, 30°C, mutant enzyme I90V (mutation in subunit HcmA)); Aquincola tertiaricarbonis [Kurteva-Yaneva 2015]
- 0.019 mM-1 s-1 for (S)-3-hydroxybutanoyl-CoA (pH 6.6, 30°C, mutant enzyme I90V); Aquincola tertiaricarbonis [Yaneva 2012]
- 0.028 mM-1 s-1 for isovaleryl-CoA (pH 6.6, 30°C, mutant enzyme I90V (mutation in subunit HcmA)); Aquincola tertiaricarbonis [Kurteva-Yaneva 2015]
- 0.04 mM-1 s-1 for isovaleryl-CoA (pH 6.6, 30°C, wild-type enzyme); Aquincola tertiaricarbonis [Kurteva-Yaneva 2015]
- 0.043 mM-1 s-1 for 2,2-dimethylpropanoyl-CoA (pH 6.6, 30°C, wild-type enzyme); Aquincola tertiaricarbonis [Kurteva-Yaneva 2015]
- 0.057 mM-1 s-1 for 2,2-dimethylpropanoyl-CoA (pH 6.6, 30°C, mutant enzyme I90A (mutation in subunit HcmA)); Aquincola tertiaricarbonis [Kurteva-Yaneva 2015]
- 0.062 mM-1 s-1 for isovaleryl-CoA (pH 6.6, 30°C, mutant enzyme D117V (mutation in subunit HcmA)); Aquincola tertiaricarbonis [Kurteva-Yaneva 2015]
- 0.082 mM-1 s-1 for 2-hydroxy-2-methylpropanoyl-CoA (mutant I90A, pH 6.6, 30°C); Aquincola tertiaricarbonis [Kurteva-Yaneva 2015]
- 0.082 mM-1 s-1 for 2-hydroxy-2-methylpropanoyl-CoA (pH 6.6, 30°C, mutant enzyme I90A (mutation in subunit HcmA)); Aquincola tertiaricarbonis [Kurteva-Yaneva 2015]
- 0.48 mM-1 s-1 for 2-hydroxy-2-methylpropanoyl-CoA (pH 6.6, 30°C, wild-type enzyme); Aquincola tertiaricarbonis [Yaneva 2012, Kurteva-Yaneva 2015]
- 0.48 mM-1 s-1 for 2-hydroxy-2-methylpropanoyl-CoA (wild-type, pH 6.6, 30°C); Aquincola tertiaricarbonis [Kurteva-Yaneva 2015]
- 0.525 mM-1 s-1 for (S)-3-hydroxybutanoyl-CoA (mutant D117V, pH 6.6, 30°C); Aquincola tertiaricarbonis [Kurteva-Yaneva 2015]
- 0.525 mM-1 s-1 for (S)-3-hydroxybutanoyl-CoA (pH 6.6, 30°C, mutant enzyme D117V (mutation in subunit HcmA)); Aquincola tertiaricarbonis [Kurteva-Yaneva 2015]
- 0.727 mM-1 s-1 for 2-hydroxy-2-methylpropanoyl-CoA (mutant D117V, pH 6.6, 30°C); Aquincola tertiaricarbonis [Kurteva-Yaneva 2015]
- 0.727 mM-1 s-1 for 2-hydroxy-2-methylpropanoyl-CoA (pH 6.6, 30°C, mutant enzyme D117V (mutation in subunit HcmA)); Aquincola tertiaricarbonis [Kurteva-Yaneva 2015]
- 1.05 mM-1 s-1 for 2-hydroxy-2-methylpropanoyl-CoA (pH 6.6, 30°C, mutant enzyme D117A (mutation in subunit HcmA)); Aquincola tertiaricarbonis [Kurteva-Yaneva 2015]
- 1.053 mM-1 s-1 for 2-hydroxy-2-methylpropanoyl-CoA (mutant D117A, pH 6.6, 30°C); Aquincola tertiaricarbonis [Kurteva-Yaneva 2015]
- 1.5 mM-1 s-1 for (S)-3-hydroxybutanoyl-CoA (pH 6.6, 30°C, wild-type enzyme); Aquincola tertiaricarbonis [Kurteva-Yaneva 2015]
- 1.5 mM-1 s-1 for (S)-3-hydroxybutanoyl-CoA (wild-type, pH 6.6, 30°C); Aquincola tertiaricarbonis [Kurteva-Yaneva 2015]
- 1.56 mM-1 s-1 for (S)-3-hydroxybutanoyl-CoA (pH 6.6, 30°C, wild-type enzyme); Aquincola tertiaricarbonis [Yaneva 2012]
- 1.75 mM-1 s-1 for (S)-3-hydroxybutanoyl-CoA (mutant D117A, pH 6.6, 30°C); Aquincola tertiaricarbonis [Kurteva-Yaneva 2015]
- 1.75 mM-1 s-1 for (S)-3-hydroxybutanoyl-CoA (pH 6.6, 30°C, mutant enzyme D117A (mutation in subunit HcmA)); Aquincola tertiaricarbonis [Kurteva-Yaneva 2015]
- 2.583 mM-1 s-1 for (R)-3-hydroxybutanoyl-CoA (mutant D117V, pH 6.6, 30°C); Aquincola tertiaricarbonis [Kurteva-Yaneva 2015]
- 2.6 mM-1 s-1 for (R)-3-hydroxybutanoyl-CoA (pH 6.6, 30°C, mutant enzyme D117V (mutation in subunit HcmA)); Aquincola tertiaricarbonis [Kurteva-Yaneva 2015]
- 3.2 mM-1 s-1 for 2,2-dimethylpropanoyl-CoA (pH 6.6, 30°C, mutant enzyme D117V (mutation in subunit HcmA)); Aquincola tertiaricarbonis [Kurteva-Yaneva 2015]
- 3.667 mM-1 s-1 for (R)-3-hydroxybutanoyl-CoA (mutant D117A, pH 6.6, 30°C); Aquincola tertiaricarbonis [Kurteva-Yaneva 2015]
- 3.7 mM-1 s-1 for (R)-3-hydroxybutanoyl-CoA (pH 6.6, 30°C, mutant enzyme D117A (mutation in subunit HcmA)); Aquincola tertiaricarbonis [Kurteva-Yaneva 2015]
- 40 mM-1 s-1 for 2-hydroxyisobutanoyl-CoA (pH 7.8, 55°C); Kyrpidia tusciae DSM 2912 [Weichler 2015]
- 5 mM-1 s-1 for (S)-3-hydroxybutanoyl-CoA (pH 7.8, 55°C); Kyrpidia tusciae DSM 2912 [Weichler 2015]
- 56.7 mM-1 s-1 for (R)-3-hydroxybutanoyl-CoA (pH 7.8, 55°C); Kyrpidia tusciae DSM 2912 [Weichler 2015]

Function:
- malfunction (mutase from strain DSM 2912 catalyzes isomerization of (R)-3-hydroxybutanoyl-CoA about 7000 times more efficiently than the mutase from Aquincola tertiaricarbonis L108. The most striking structural difference between the two mutases, likely determining stereospecificity, is a replacement of active-site residue Asp found in strain L108 at position 117 with Val in the enzyme from strain DSM 2912, resulting in a reversed polarity at this binding site); Kyrpidia tusciae DSM 2912 [Weichler 2015]
- metabolism (the enzym plays a central role in the degradation of assorted substrates containing a tert-butyl moiety); Aquincola tertiaricarbonis [Yaneva 2012]

Variants:
- D117A (mutation in subunit HcmA, results in significantly increased activity toward (R)-3-hydroxybutyryl-CoA); Aquincola tertiaricarbonis [Kurteva-Yaneva 2015]
- D117A (mutation in the large subunit HcmA results in significantly increased activity toward (R)-3-hydroxybutyryl-CoA); Aquincola tertiaricarbonis [Kurteva-Yaneva 2015]
- D117V (mutation in subunit HcmA, results in significantly increased activity toward (R)-3-hydroxybutyryl-CoA and high activity toward pivalyl-CoA); Aquincola tertiaricarbonis [Kurteva-Yaneva 2015]
- D117V (mutation in the large subunit HcmA results in significantly increased activity toward (R)-3-hydroxybutyryl-CoA. The mutant enzyme shows high activity toward pivalyl-CoA); Aquincola tertiaricarbonis [Kurteva-Yaneva 2015]
- I90A (mutation in the large subunit HcmA results in a significant reduction in conversion rates and diminution of the catalytic efficiencies for the main substrates of the wild-type enzyme, (S)-3-hydroxybutyryl-coA and 2-hydroxyisobutyryl-CoA. Wild-type enzyme as well as mutant enzyme can also isomerize pivalyl- and isovaleryl-CoA, albeit at more than 10times lower rates than the favorite substrate (S)-3-hydroxybutyryl-CoA); Aquincola tertiaricarbonis [Kurteva-Yaneva 2015]
- I90A (strong decrease in activity); Aquincola tertiaricarbonis [Kurteva-Yaneva 2015]
- I90F (complete loss of enzyme activity); Aquincola tertiaricarbonis [Yaneva 2012]
- I90L (mutation in the large subunit HcmA results in a significant reduction in conversion rates and diminution of the catalytic efficiencies for the main substrates of the wild-type enzyme, (S)-3-hydroxybutyryl-coA and 2-hydroxyisobutyryl-CoA. Mutant enzyme does not show any significant activities with pivalyl-CoA and isovaleryl-CoA); Aquincola tertiaricarbonis [Kurteva-Yaneva 2015]
- I90L (strong decrease in activity); Aquincola tertiaricarbonis [Kurteva-Yaneva 2015]
- I90V (mutation in the large subunit HcmA, wild-type enzyme as well as mutant enzyme can also isomerize pivalyl- and isovaleryl-CoA, albeit at more than 10times lower rates than the favorite substrate (S)-3-hydroxybutyryl-CoA); Aquincola tertiaricarbonis [Kurteva-Yaneva 2015]
- I90V (significant activities are only obtained with (S)-3-hydroxybutanoyl- and 2-hydroxyisobutanoyl-CoA, showing less than 20% of the wild-type rates. The substitution I90V results in Km values close to 2 mM and a nearly 100fold diminution of the catalytic efficiency with (S)-3-hydroxybuytryl-CoA); Aquincola tertiaricarbonis [Yaneva 2012]
- I90V (strong decrease in activity); Aquincola tertiaricarbonis [Kurteva-Yaneva 2015]
- I90Y (complete loss of enzyme activity); Aquincola tertiaricarbonis [Yaneva 2012]

Subunits:
- dimer (1 * 63414 + 1 * 14515, calculated from sequence, the enzyme consists of a large acyl-CoA-binding and a small B12-binding subunit, HcmA and HcmB, respectively); Aquincola tertiaricarbonis [Yaneva 2012]
- multimer (x * subunit RcmA + x * subunit RcmB); Kyrpidia tusciae DSM 2912 [Weichler 2015]

Molecular weight:
- 14515 Da (1 * 63414 + 1 * 14515, calculated from sequence, the enzyme consists of a large acyl-CoA-binding and a small B12-binding subunit, HcmA and HcmB, respectively); Aquincola tertiaricarbonis [Yaneva 2012]
- 63414 Da (1 * 63414 + 1 * 14515, calculated from sequence, the enzyme consists of a large acyl-CoA-binding and a small B12-binding subunit, HcmA and HcmB, respectively); Aquincola tertiaricarbonis [Yaneva 2012]

pH optimum:
- 6.6; Aquincola tertiaricarbonis [Yaneva 2012]
- 6.6 (assay at); Aquincola tertiaricarbonis [Kurteva-Yaneva 2015]
- 7.8; Kyrpidia tusciae DSM 2912 [Weichler 2015]

pH range:
- 6.2-7 (pH 6.2: about 60% of maximal activity, pH 7.0: about 60% of maximal activity); Aquincola tertiaricarbonis [Yaneva 2012]

Temperature optimum:
- 30 °C; Aquincola tertiaricarbonis [Yaneva 2012]
- 30 °C (assay at); Aquincola tertiaricarbonis [Kurteva-Yaneva 2015]
- 55 °C; Kyrpidia tusciae DSM 2912 [Weichler 2015]

Temperature range:
- 25-35 °C (25°C: about 50% pf maxim al activity, 35°C: about 45% of maximal activity); Aquincola tertiaricarbonis [Yaneva 2012]
- 30 °C (25% of maximum activity); Kyrpidia tusciae DSM 2912 [Weichler 2015]
- 75 °C (55% of maximum activity); Kyrpidia tusciae DSM 2912 [Weichler 2015]

Crystal structure:
- crystal structure in complex with coenzyme B12 and the substrates (S)-3-hydroxybutyryl- and 2-hydroxyisobutyryl-CoA in alternative binding. subunit HcmA residues IleA90 and AspA117. AspA117 determine the orientation of the hydroxyl group of the acyl-CoA esters by H-bond formation, thus determining stereospecificity of catalysis; Aquincola tertiaricarbonis [Kurteva-Yaneva 2015]
- crystal structure of the enzyme in complex with coenzyme B12 and the substrates (S)-3-hydroxybutyryl- and 2-hydroxyisobutyryl-CoA in alternative binding. Crystals are grown in 16% PEG 3350, 0.1 M Tris,pH 7.5, by the hanging-drop vapor diffusion method at 4°C; Aquincola tertiaricarbonis [Kurteva-Yaneva 2015]

Cloning:
- expression in Escherichia coli; Kyrpidia tusciae DSM 2912 [Weichler 2015]
- wild-type mutase genes are cloned in Escherichia coli strains; Aquincola tertiaricarbonis [Yaneva 2012]

References:
[Yaneva 2012] Yaneva, N.; Schuster, J.; Schafer, F.; Lede, V.; Przybylski, D.; Paproth, T.; Harms, H.; Muller, R.H.; Rohwerder, T. Bacterial acyl-CoA mutase specifically catalyzes coenzyme B12-dependent isomerization of 2-hydroxyisobutyryl-CoA and (S)-3-hydroxybutyryl-CoA (2012), J. Biol. Chem., 287, 15502-15511.
[Weichler 2015] Weichler, M.T.; Kurteva-Yaneva, N.; Przybylski, D.; Schuster, J.; Mueller, R.H.; Harms, H.; Rohwerder, T. Thermophilic coenzyme B12-dependent acyl coenzyme A (CoA) mutase from Kyrpidia tusciae DSM 2912 preferentially catalyzes isomerization of (R)-3-hydroxybutyryl-CoA and 2-hydroxyisobutyryl-CoA (2015), Appl. Environ. Microbiol., 81, 4564-4572.
[Przybylski 2013] Przybylski, D.; Rohwerder, T.; Harms, H.; Yaneva, N.; Mueller, R.H. Synthesis of the building block 2-hydroxyisobutyrate from fructose and butyrate by Cupriavidus necator H16 (2013), Appl. Microbiol. Biotechnol., 97, 8875-8885.
[Kurteva-Yaneva 2015] Kurteva-Yaneva, N.; Zahn, M.; Weichler, M.T.; Starke, R.; Harms, H.; Muller, R.H.; Strater, N.; Rohwerder, T. Structural basis of the stereospecificity of bacterial B12-dependent 2-hydroxyisobutyryl-CoA mutase (2015), J. Biol. Chem., 290, 9727-9737.